Type: protein
Organism: Homo sapiens

Curated causal relations that act on it:
GSK3A (Glycogen synthase kinase-3 alpha) up-regulates the activity of [this protein] by phosphorylation at Ser60 (SFEVILKsPSDLSPE).
  Evidence (PMID 22577147; in vitro): Altogether, these results indicate that CDK5 phosphorylates similarly serines 68 and 73, whereas ERK2 targets mostly serine 68 and GSK-3beta mostly serine 60. This observation may support the hypothesis of a specific localization of stathmin 3 depending on its phosphorylation by GSK-3beta

GSK3B (Glycogen synthase kinase-3 beta) up-regulates the activity of [this protein] by phosphorylation at Ser60 (SFEVILKsPSDLSPE).
  Evidence (PMID 22577147; in vitro): Altogether, these results indicate that CDK5 phosphorylates similarly serines 68 and 73, whereas ERK2 targets mostly serine 68 and GSK-3beta mostly serine 60. This observation may support the hypothesis of a specific localization of stathmin 3 depending on its phosphorylation by GSK-3beta

CDK5 (Cyclin-dependent kinase 5) acts, with unknown effect, on [this protein] by phosphorylation at Ser68 (PSDLSPEsPMLSSPP), Ser73 (PESPMLSsPPKKKDT).
  Evidence (PMID 22577147; in vitro): Altogether, these results indicate that CDK5 phosphorylates similarly serines 68 and 73, whereas ERK2 targets mostly serine 68 and GSK-3beta mostly serine 60. This observation may support the hypothesis of a specific localization of stathmin 3 depending on its phosphorylation by GSK-3beta

MAPK1 (Mitogen-activated protein kinase 1) acts, with unknown effect, on [this protein] by phosphorylation at Ser68 (PSDLSPEsPMLSSPP).
  Evidence (PMID 22577147; in vitro): Altogether, these results indicate that CDK5 phosphorylates similarly serines 68 and 73, whereas ERK2 targets mostly serine 68 and GSK-3beta mostly serine 60. This observation may support the hypothesis of a specific localization of stathmin 3 depending on its phosphorylation by GSK-3beta

Regulated entity: STMN3
Identifier: Q9NZ72
Protein name: Stathmin-3